# SdpR regulon

Organism: Bacillus clausii KSM-K16
Source: RegPrecise 3
Regulator type: Transcription factor
Regulation mode: repressor
Size: 2 genes in 1 operons
Method: comparative genomics reconstruction; positions are relative to the first gene's start codon

Regulated operons:
- sdpR-sdpI. Site: ATTTAAGTAATTTCTTAATT at -54 (score 5.6). Genes: sdpR (ABC3711): Transcriptional regulator of SdpC resistance operon; sdpI (ABC3712): Integral membrane SdpC antitoxin.

Biological process: Toxin-antitoxin system
Effector: SdpI, signal transduction protein
Regulator family: ArsR
Regulator locus tag: ABC3711
Regulog: SdpR - Bacillales
